Ethylbenzene degradation (SABIO-RK pathway)
Class: Xenobiotics Biodegradation and Metabolism

1. NAD+ + S-(-)-1-Phenylethanol <-> NADH + H+ + Acetophenone
   alcohol dehydrogenase (EC 1.1.1.1): Drosophila lebanonensis
2. Ethylbenzene <-> 2 H+ + Styrene
3. H2O + Ethylbenzene <-> 2 H+ + 1-Phenylethanol
4. H2O + Acceptor + Ethylbenzene <-> Reduced acceptor + (S)-1-Phenylethanol
5. O2 + 2 Ethylbenzene <-> 2 1-Phenylethanol
6. NADH + H+ + O2 + Ethylbenzene <-> NAD+ + cis-1,2-Dihydro-3-ethylcatechol
7. Pyruvate + Acetaldehyde <-> 4-Hydroxy-2-oxopentanoate
   4-hydroxy-2-oxovalerate aldolase (EC 4.1.3.39): Burkholderia xenovorans bphI (P51015), TTHB247 (Q53WH9); Burkholderia xenovorans LB400 bphI (P51015), bphJ (Q79AF6); Thermus thermophilus TTHB247 (Q53WH9), TTHB246 (Q53WI0), bphJ (Q79AF6)
   4-hydroxy-2-oxoheptanedioate aldolase (EC 4.1.2.52): Escherichia coli hpcH (Q47098)
   Aldehyde-lyases (EC 4.1.2): Escherichia coli hpcH (Q47098)
   4-hydroxy-4-methyl-2-oxoglutarate aldolase (EC 4.1.3.17): Pseudomonas putida Pput_1361 (A5W059)
   inhibitors (-): 2-Oxobutyrate; 2-Oxopentanoate; 4-Methyl-2-oxopentanoate; Glyoxylate; Oxalate; Pyruvate
   cofactors: Ca2+; Co2+; Coenzyme A; Mg2+; Mn2+; NAD+; NADH; NADP+; Ni2+
8. CO2 + Acetophenone <-> H+ + Benzoyl acetate
9. O2 + 2 Acetophenone <-> 2 2-Hydroxyacetophenone
10. 1-Phenylethanol <-> 2 H+ + 2 e- + Acetophenone
11. NAD+ + (S)-1-Phenylethanol <-> NADH + H+ + Acetophenone
   (S)-1-phenylethanol dehydrogenase (EC 1.1.1.311): Aromatoleum aromaticum EbN1 ped (Q5P5I4)
   L-iditol 2-dehydrogenase (EC 1.1.1.14): Ovis aries SORD (P07846)
12. NADH + H+ + O2 + (S)-1-Phenylethanol <-> NAD+ + 2 H2O + Acetophenone
13. NAD+ + cis-1,2-Dihydro-3-ethylcatechol <-> NADH + H+ + 3-Ethylcatechol
14. ATP + Coenzyme A + Benzoyl acetate <-> Diphosphate + AMP + Benzoyl acetyl-CoA
15. O2 + 3-Ethylcatechol <-> H+ + 2-Hydroxy-6-oxo-octa-2,4-dienoate
16. Coenzyme A + Benzoyl acetyl-CoA <-> Acetyl-CoA + Benzoyl-CoA
17. H2O + 2-Hydroxy-6-oxo-octa-2,4-dienoate <-> H+ + Propanoate + 2-Hydroxy-2,4-pentadienoate
18. H2O + 2-Hydroxy-2,4-pentadienoate <-> 4-Hydroxy-2-oxopentanoate
   2-oxopent-4-enoate hydratase (EC 4.2.1.80): Burkholderia xenovorans LB400 mhpD (Q13VU0); Escherichia coli mhpD (P77608)
   inhibitors (-): Oxalate; Pyruvate
   cofactors: Mg2+; Mn2+